Nifedipine
Ovis aries, Comparative Toxicogenomics Database, MeSH D009543

Effects on cell and tissue processes:
- Nifedipine results in decreased regulation of blood pressure, in Blood Vessels (PMID 3945511)
- Nifedipine results in increased regulation of blood pressure, in Pulmonary Artery (PMID 3945511)
- Nifedipine results in increased regulation of blood pressure, in Pulmonary Veins (PMID 3945511)
- Nifedipine results in increased regulation of blood pressure, in Heart Atria (PMID 3945511)
- [Oxygen deficiency co-treated with Nifedipine] results in increased regulation of blood pressure, in Pulmonary Artery (PMID 3945511)
- Nifedipine results in increased vasoconstriction, in Lung, Arterioles (PMID 3945511)
- Nifedipine results in increased vasodilation, in Blood Vessels (PMID 3945511)
